Effect of dietary soybean oil inclusion on liver-related transcription factors in a pig model for metabolic diseases
Effect of dietary soybean oil inclusion on liver-related transcription factors in a pig model for metabolic diseases. Simara Larissa Fanalli, et al. Sci Rep. 2022;12:10318. PMC9209463, F2

SCAP/SREBP transcriptional control of cholesterol and fatty acid biosynthesis pathway map. Image created by MetaCore (Clarivate Analytics) [https://portal.genego.com/]. Activation is indicated by green arrows, inhibition is indicated by red arrows, and unspecific relationship is indicated by gray arrows. The SREBP2 precursor is highlighted with a black circle. Nodes represent GeneGo Network objects (genes or gene complexes). For more information, see https://portal.genego.com/legends/MetaCoreQuickReferenceGuide.pdf.

Possible Homo sapiens genes, matched automatically to the figure's text: GPAM, GSK3B, ACLY, FASN, ACACA, ELOVL3, ELOVL1, INSIG1, ACSS1, SCD, LSS, FDPS, DHCR7, IDI1, MVK, HMGCS2, INSIG2, FDFT1, HMGCS1, EBP
Possible Mus musculus genes, matched automatically to the figure's text: Gpam, Acly, Fasn, Acaca, Elovl3, Elovl1, Insig1, Acss1, baf, Lss, Fdps, Dhcr7, Idi1, Mvk, Hmgcs2, Insig2, Fdft1, Hmgcs1, Ebp
